Reactions and enzymes of one metabolic pathway
- dUTP diphosphatase (EC 3.6.1.23) [Homo sapiens DUT; Mus musculus Dut; Saccharomyces cerevisiae S288C DUT1; Escherichia coli K-12 dut, nudI; Arabidopsis thaliana DUT; Bacillus subtilis subsp. subtilis str. 168 yncF, yosS]; ATP diphosphatase (EC 3.6.1.8) [Escherichia coli K-12 mazG]; nucleotide diphosphatase (EC 3.6.1.9) [Homo sapiens ASMTL, ENPP1, ENPP3, NUDT15; Mus musculus Enpp1, Enpp3, Nudt15; Saccharomyces cerevisiae S288C NPP1, NPP2, YOR111W; Escherichia coli K-12 yhdE, nudI; Bacillus subtilis subsp. subtilis str. 168 maf]: dUTP + H2O = dUMP + diphosphate
   note: natural substrates
   ids: KEGG R02100; MetaCyc DUTP-PYROP-RXN; SABIO-RK 365; BRENDA BR22764
- nucleoside-diphosphate kinase (EC 2.7.4.6) [Homo sapiens CMPK2, AK1, AK4, AK5, AK7, AK8, AK9, CMPK1, NME6, NME1, NME2, NME3; Mus musculus Cmpk2, Ak1, Ak4, Ak5, Ak7, Ak8, Ak9, Cmpk1, Nme6, Nme1, Nme2, Nme3; Saccharomyces cerevisiae S288C YNK1; Escherichia coli K-12 ndk; Arabidopsis thaliana NDK1, NDPK2, NDPK3, NDK4, At1g17410; Bacillus subtilis subsp. subtilis str. 168 ndk]: ADP + dUTP = ATP + dUDP
   note: natural substrates
   ids: KEGG R02331; MetaCyc DUDPKIN-RXN; SABIO-RK 421; BRENDA BS387815
- thymidylate synthase (EC 2.1.1.45) [Homo sapiens TYMS; Mus musculus Tyms; Saccharomyces cerevisiae S288C CDC21; Escherichia coli K-12 thyA; Arabidopsis thaliana THY-1, THY-2; Bacillus subtilis subsp. subtilis str. 168 thyA1, thyA2]: 5,10-methylenetetrahydrofolate + dUMP = dihydrofolate + dTMP
   note: natural substrates
   ids: KEGG R02101; MetaCyc THYMIDYLATESYN-RXN; SABIO-RK 88; BRENDA BR43900,BS319728
- thymidine kinase (EC 2.7.1.21) [Homo sapiens TK1, TK2; Mus musculus Tk1, Tk2; Escherichia coli K-12 tdk; Arabidopsis thaliana TK1A, TK1B; Bacillus subtilis subsp. subtilis str. 168 tdk]; T2-induced deoxynucleotide kinase (EC 2.7.4.12); (deoxy)nucleoside-phosphate kinase (EC 2.7.4.13); thiamine-phosphate kinase (EC 2.7.4.16) [Escherichia coli K-12 thiL; Bacillus subtilis subsp. subtilis str. 168 thiL]; adenylate kinase (EC 2.7.4.3) [Homo sapiens AK1, AK2, AK5, AK6, AK7, AK8; Mus musculus Ak1, Ak2, Ak5, Ak6, Ak7, Ak8; Saccharomyces cerevisiae S288C ADK1, FAP7; Escherichia coli K-12 adk; Arabidopsis thaliana ADK, At5g47840, ADK2, ADK1, At5g35170, At2g39270, AAK6, At3g01820; Bacillus subtilis subsp. subtilis str. 168 adk]; nucleoside-phosphate kinase (EC 2.7.4.4) [Homo sapiens AK1, AK4, AK9; Mus musculus Ak1, Ak4, Ak9]; guanylate kinase (EC 2.7.4.8) [Homo sapiens GUK1; Mus musculus Guk1; Saccharomyces cerevisiae S288C GUK1; Escherichia coli K-12 gmk; Arabidopsis thaliana GK-1, GK-2, GK3; Bacillus subtilis subsp. subtilis str. 168 gmk]; dTMP kinase (EC 2.7.4.9) [Homo sapiens DTYMK; Mus musculus Dtymk; Saccharomyces cerevisiae S288C CDC8; Escherichia coli K-12 tmk; Arabidopsis thaliana ZEU1; Bacillus subtilis subsp. subtilis str. 168 tmk]: ATP + thiamine phosphate = ADP + thiamine diphosphate
   note: natural substrates
   ids: KEGG R00617,R02094; MetaCyc DTMPKI-RXN,THI-P-KIN-RXN; SABIO-RK 1007,14622,91; BRENDA BR47844,BR48076
- nucleoside-triphosphate phosphatase (EC 3.6.1.15) [Homo sapiens SMPDL3A, DDX20, ENTPD4, ENTPD7, NTPCR; Mus musculus Smpdl3a, Ddx20, Entpd4, Entpd7, Ntpcr; Bacillus subtilis subsp. subtilis str. 168 ygaC]; thiamine-triphosphatase (EC 3.6.1.28) [Homo sapiens THTPA; Mus musculus Thtpa]; adenosinetriphosphatase (EC 3.6.1.3); apyrase (EC 3.6.1.5) [Homo sapiens ENTPD1, ENTPD2, ENTPD3, ENTPD8; Mus musculus Entpd1, Entpd2, Entpd3, Entpd8; Saccharomyces cerevisiae S288C YND1; Arabidopsis thaliana APY1, APY2, APY3, APY4, APY5, APY6, APY7]; nucleoside diphosphate phosphatase (EC 3.6.1.6) [Homo sapiens CANT1, ENTPD4, ENTPD5, ENTPD6; Mus musculus Cant1, Entpd4, Entpd5, Entpd6; Bacillus subtilis subsp. subtilis str. 168 ygaC]; nucleotide diphosphatase (EC 3.6.1.9) [Homo sapiens ASMTL, ENPP1, ENPP3, NUDT15; Mus musculus Enpp1, Enpp3, Nudt15; Saccharomyces cerevisiae S288C NPP1, NPP2, YOR111W; Escherichia coli K-12 yhdE, nudI; Bacillus subtilis subsp. subtilis str. 168 maf]; ATP-independent RNA helicase (EC 3.6.1.B17); RNA helicase (EC 3.6.4.13) [Homo sapiens AQR, DDX19A, DDX19B, DDX10, DDX17, DDX18, DDX1, DDX20, DDX21, DDX23, DDX24, DDX25; Mus musculus Aqr, Ddx19a, Ddx10, Ddx17, Ddx18, Ddx1, Ddx20, Ddx21, Ddx24, Ddx25, Ddx27, Ddx28; Saccharomyces cerevisiae S288C SLH1, BRR2, DBP10, DBP1, DBP2, DBP3, HCA4, DBP5, DBP6, DBP7, DBP8, DBP9; Escherichia coli K-12 dbpA, deaD, hrpA, hrpB, rhlB, rhlE, srmB; Arabidopsis thaliana At2g47680, At3g62310, At1g27900, At3g26560, MEE29, At4g16680, At4g18465, At4g01020, At5g10370, FAS4, At2g35920, At1g48650; Bacillus subtilis subsp. subtilis str. 168 cshA, cshB, dbpA, yfmL]; chaperonin ATPase (protein-folding, protecting from aggregation, protein stabilizing) (EC 3.6.4.B10); archaeal flagellar ATPase (EC 3.6.4.B6); proteasome ATPase (EC 5.6.1.5); DNA 5'-3' helicase (EC 5.6.2.3) [Homo sapiens DDX11, DNA2, ERCC2, BRIP1, HELB, TWNK, PIF1, UPF1, SETX, IGHMBP2, ZGRF1; Mus musculus Ddx11, Dna2, Ercc2, Brip1, Helb, Twnk, Pif1, Upf1, Setx, Ighmbp2, Zgrf1; Saccharomyces cerevisiae S288C CHL1, DNA2, HCS1, PIF1, RAD3, NAM7, RRM3, SEN1; Escherichia coli K-12 dinG, dnaB, recD, traI, yoaA; Arabidopsis thaliana XPD, JHS1, UPF1, At1g30680; Bacillus subtilis subsp. subtilis str. 168 dnaC, recD2, ypvA]; DNA 3'-5' helicase (EC 5.6.2.4) [Homo sapiens ASCC3, BLM, POLQ, ERCC3, FBH1, HELQ, HFM1, MCM8, MCM9, RECQL, RECQL4, RECQL5; Mus musculus Ascc3, Blm, Ercc3, Fbh1, Helq, Hfm1, Mcm8, Mcm9, Recql, Recql4, Recql5, Wrn; Saccharomyces cerevisiae S288C HFM1, HMI1, HRQ1, MPH1, SSL2, SGS1, SRS2; Escherichia coli K-12 helD, lhr, priA, recB, recG, recQ, rep, uvrD; Arabidopsis thaliana MCM8, MCM9, MER3, RECG1, RECQL2, RECQL1, RECQL3, RECQL4A, RECQL4B, RECQL5, RECQSIM, SRS2; Bacillus subtilis subsp. subtilis str. 168 addA, mrfA, pcrA, priA, recG, recQ, recS, yjcD]; H+-transporting two-sector ATPase (EC 7.1.2.2) [Homo sapiens ATP5F1B, ATP6V1A; Mus musculus Atp5f1b, Atp6v1a; Saccharomyces cerevisiae S288C ATP2, VMA1; Escherichia coli K-12 atpA, atpD, fliI; Arabidopsis thaliana atpA, At5g08670, At5g08690, At5g08680, atpB, VHA-A, YMF19; Bacillus subtilis subsp. subtilis str. 168 atpA, atpD, fliI]; ABC-type xenobiotic transporter (EC 7.6.2.2) [Homo sapiens ABCA3, ABCB5, ABCG2, ABCB1, ABCC1, ABCC2, ABCC3, ABCC4, ABCC5, ABCC10, ABCC11, RALBP1; Mus musculus Abca3, Abcb5, Abcg2, Abcb1a, Abcb1b, Abcc1, Abcc2, Abcc3, Abcc4, Abcc5, Abcc10, Ralbp1; Escherichia coli K-12 mdlA, mdlB; Arabidopsis thaliana ABCC10, ABCC11, ABCC12, ABCC13, ABCC14, ABCC15, ABCC1, ABCC2, ABCC3, ABCC4, ABCC5, ABCC6]; acid phosphatase (EC 3.1.3.2) [Homo sapiens ACP7, ACP5, ACP1, ACP2, ACP3; Mus musculus Acp7, Acp5, Acp1, Acp2, Acp3; Saccharomyces cerevisiae S288C PHO3, PHO5, PHO11, PHO12, DIA3, LTP1; Escherichia coli K-12 aphA; Arabidopsis thaliana PAP10, PAP11, PAP12, PAP13, PAP15, PAP17, PAP18, PAP19, PAP20, PAP21, PAP22, PAP23]; 5'-nucleotidase (EC 3.1.3.5) [Homo sapiens NT5C1A, NT5C1B, NT5C3A, NT5C3B, NT5C2, NT5E, ACP3; Mus musculus Nt5c1a, Nt5c1b, Nt5c3a, Nt5c3b, Nt5c2, Nt5e, Acp3; Saccharomyces cerevisiae S288C SMN1; Escherichia coli K-12 nagD, surE, ushA, yjjG, yrfG; Bacillus subtilis subsp. subtilis str. 168 yfkN, suhB, yutF]; 3-phytase (EC 3.1.3.8) [Bacillus subtilis subsp. subtilis str. 168 phy]; 2',3'-cyclic-nucleotide 2'-phosphodiesterase (EC 3.1.4.16) [Escherichia coli K-12 cpdB; Bacillus subtilis subsp. subtilis str. 168 yfkN, ymdB]; 2',3'-cyclic-nucleotide 3'-phosphodiesterase (EC 3.1.4.37) [Homo sapiens CNP; Mus musculus Cnp; Saccharomyces cerevisiae S288C CPD1; Arabidopsis thaliana At4g18930]: CTP + H2O + H+/in = CDP + phosphate + H+/out
   note: natural substrates
   ids: KEGG R00569; MetaCyc RXN-12195; SABIO-RK 209; BRENDA BS141413
- ribonucleoside-diphosphate reductase (EC 1.17.4.1) [Homo sapiens RRM1, RRM2B, RRM2; Mus musculus Rrm1, Rrm2b, Rrm2; Saccharomyces cerevisiae S288C RNR1, RNR2, RNR3, RNR4; Escherichia coli K-12 nrdA, nrdB, nrdE, nrdF; Arabidopsis thaliana RNR2B, RNR1, RNR2A, TSO2; Bacillus subtilis subsp. subtilis str. 168 nrdEB, nrdE, nrdF, yosP]; ribonucleoside-triphosphate reductase (thioredoxin) (EC 1.17.4.2): CDP + reduced thioredoxin = dCDP + oxidized thioredoxin + H2O
   note: natural substrates
   ids: KEGG R02024; MetaCyc CDPREDUCT-RXN; SABIO-RK 240; BRENDA BS287792
- ribonucleoside-diphosphate reductase (EC 1.17.4.1) [Homo sapiens RRM1, RRM2B, RRM2; Mus musculus Rrm1, Rrm2b, Rrm2; Saccharomyces cerevisiae S288C RNR1, RNR2, RNR3, RNR4; Escherichia coli K-12 nrdA, nrdB, nrdE, nrdF; Arabidopsis thaliana RNR2B, RNR1, RNR2A, TSO2; Bacillus subtilis subsp. subtilis str. 168 nrdEB, nrdE, nrdF, yosP]; ribonucleoside-triphosphate reductase (thioredoxin) (EC 1.17.4.2): UDP + reduced thioredoxin = dUDP + oxidized thioredoxin + H2O
   note: natural substrates, generic
   ids: KEGG R02018; MetaCyc UDPREDUCT-RXN; BRENDA BS287795
- nucleoside-diphosphate kinase (EC 2.7.4.6) [Homo sapiens CMPK2, AK1, AK4, AK5, AK7, AK8, AK9, CMPK1, NME6, NME1, NME2, NME3; Mus musculus Cmpk2, Ak1, Ak4, Ak5, Ak7, Ak8, Ak9, Cmpk1, Nme6, Nme1, Nme2, Nme3; Saccharomyces cerevisiae S288C YNK1; Escherichia coli K-12 ndk; Arabidopsis thaliana NDK1, NDPK2, NDPK3, NDK4, At1g17410; Bacillus subtilis subsp. subtilis str. 168 ndk]: ATP + dTDP = ADP + dTTP
   note: natural substrates
   ids: KEGG R02093; MetaCyc DTDPKIN-RXN; SABIO-RK 423; BRENDA BS358250
- nucleoside-diphosphate kinase (EC 2.7.4.6) [Homo sapiens CMPK2, AK1, AK4, AK5, AK7, AK8, AK9, CMPK1, NME6, NME1, NME2, NME3; Mus musculus Cmpk2, Ak1, Ak4, Ak5, Ak7, Ak8, Ak9, Cmpk1, Nme6, Nme1, Nme2, Nme3; Saccharomyces cerevisiae S288C YNK1; Escherichia coli K-12 ndk; Arabidopsis thaliana NDK1, NDPK2, NDPK3, NDK4, At1g17410; Bacillus subtilis subsp. subtilis str. 168 ndk]: ATP + dCDP = ADP + dCTP
   note: natural substrates
   ids: KEGG R02326; MetaCyc DCDPKIN-RXN; SABIO-RK 422; BRENDA BS358245
Gene names in square brackets are Swiss-Prot proteins with that EC number.

Pathway: pyrimidine deoxyribonucleotides de novo biosynthesis I (MetaCyc pathway; reactions matched in BKMS-react)